EIF4EBP3 (eukaryotic translation initiation factor 4E binding protein 3)
Signalling relations curated in SPIKE. Organism: Homo sapiens.

- Upstream: MTOR inhibits (-) EIF4EBP3 by phosphorylation [Altomare 2005, PMID 16288292]
- Downstream: EIF4EBP3 inhibits (-) EIF4E by physical interaction [Dilling 2002, PMID 11847216]
- Interacts with: EIF4E (IP) [PMID 9593750, 15550948, 16189514]; EIF4E2 (IP) [PMID 16189514]